Drug: Altiratinib (USAN)
KEGG drug D10862

[Properties]
  Formula: C26H21F3N4O4
  Exact mass: 510.1515
  Mol weight: 510.46

[Efficacy]
  Antineoplastic, Receptor tyrosine kinase inhibitor

[Targets]
  MET
  TEK (TIE2, CD202)
  VEGFR2 (KDR)

[Interactions]
  DDI search

[Class]
  Antineoplastic
  DG01918  Tyrosine kinase inhibitor
  DG01917  Receptor tyrosine kinase inhibitor

[Classification]
  Drug groups > Antineoplastic > DG01918  Tyrosine kinase inhibitor > DG01917  Receptor tyrosine kinase inhibitor
  Target-based classification of drugs > Protein kinases > Receptor tyrosine kinases (RTK) > VEGFR family > VEGFR2 (KDR)
  Target-based classification of drugs > Protein kinases > Receptor tyrosine kinases (RTK) > MET family > MET
  Target-based classification of drugs > Protein kinases > Receptor tyrosine kinases (RTK) > TIE family > TEK (TIE2, CD202)

[Cross-references]
  CAS: 1345847-93-9
  PubChem: 319902662
  PDB-CCD: A9I[PDBj]
